4-(2,4-difluorophenyl)-2-(1H-indol-3-yl)-4-oxobutanoic acid
Homo sapiens, Comparative Toxicogenomics Database, MeSH C000605791

Effects on cell and tissue processes:
- 4-(2,4-difluorophenyl)-2-(1H-indol-3-yl)-4-oxobutanoic acid promotes the reaction [2-(4-iodo-2,5-dimethoxyphenyl)-N-(2-methoxybenzyl)ethanamine results in decreased cellular metabolic process], in Neurons, Cell Line, Tumor (PMID 39956257)
- 4-(2,4-difluorophenyl)-2-(1H-indol-3-yl)-4-oxobutanoic acid promotes the reaction [4-iodo-2,5-dimethoxy-beta-phenethylamine results in decreased cellular metabolic process], in Neurons, Cell Line, Tumor (PMID 39956257)
